Chalcone
Homo sapiens, Comparative Toxicogenomics Database, MeSH D002599

Chalcone results in increased cleavage of protein:
- CASP3, CASP8, CASP9, PARP1 (PMID 20620131)

Chalcone results in decreased activity of protein:
- CA1, CA2 (PMID 30431690)

Chalcone analog results in increased expression of mRNA:
- GCLM, NQO1 (PMID 31299238)

Chalcone analog results in increased expression of protein:
- GCLM, NQO1 (PMID 31299238)

Chalcone binds to protein:
- SHBG (PMID 25349334)

Interactions in context:
- MYC protein affects the susceptibility to [Chalcone results in increased cleavage of CASP3 protein] (PMID 20620131)
- MYC protein affects the susceptibility to [Chalcone results in increased cleavage of CASP8 protein] (PMID 20620131)
- MYC protein affects the susceptibility to [Chalcone results in increased cleavage of CASP9 protein] (PMID 20620131)
- Chalcone promotes the reaction [MYC protein results in increased abundance of Reactive Oxygen Species] (PMID 20620131)
- MYC protein affects the susceptibility to Chalcone (PMID 20620131)
- MYC protein affects the susceptibility to [Chalcone results in increased cleavage of PARP1 protein] (PMID 20620131)
- Chalcone analog results in decreased ubiquitination of and results in decreased degradation of and affects the localization of NFE2L2 protein (PMID 31299238)
- NFE2L2 promotes the reaction [Chalcone analog results in increased abundance of Glutathione] (PMID 31299238)

Effects on cell and tissue processes:
- Chalcone analog results in increased cell redox homeostasis, in Bronchi, Epithelial Cells, Cell Line, Transformed (PMID 31299238)
- [Chalcone analog results in increased cell redox homeostasis] which results in increased abundance of Glutathione, in Bronchi, Epithelial Cells, Cell Line, Transformed (PMID 31299238)
- Chalcone analog inhibits the reaction [sodium arsenite results in increased negative regulation of cell population proliferation], in Bronchi, Epithelial Cells, Cell Line, Transformed (PMID 31299238)
- Chalcone analog inhibits the reaction [sodium arsenite results in increased positive regulation of apoptotic process], in Bronchi, Epithelial Cells, Cell Line, Transformed (PMID 31299238)
- Chalcone analog results in increased positive regulation of DNA-binding transcription factor activity, in Bronchi, Epithelial Cells, Cell Line, Transformed (PMID 31299238)
- [Chalcone analog results in increased positive regulation of DNA-binding transcription factor activity] which results in increased activity of NFE2L2 protein, in Bronchi, Epithelial Cells, Cell Line, Transformed (PMID 31299238)
- Chalcone analog results in increased positive regulation of protein import into nucleus, in Bronchi, Epithelial Cells, Cell Line, Transformed (PMID 31299238)
- [Chalcone analog results in increased positive regulation of protein import into nucleus] which affects the localization of NFE2L2 protein, in Bronchi, Epithelial Cells, Cell Line, Transformed (PMID 31299238)
- Chalcone analog inhibits the reaction [sodium arsenite results in increased positive regulation of reactive oxygen species biosynthetic process], in Bronchi, Epithelial Cells, Cell Line, Transformed (PMID 31299238)
